Complex: Respiratory chain complex I (subcomplex I beta), mitochondrial
Organism: Bos taurus
Source: CORUM 5.0

Subunits:
- MT-ND4
- MT-ND5
- NDUFAB1
- NDUFB1
- NDUFB10
- NDUFB11
- NDUFB2
- NDUFB3
- NDUFB4
- NDUFB5
- NDUFB6
- NDUFB7
- NDUFB8
- NDUFB9